NKX3-2: pathway-derived functional interactions
Reactome functional interaction network. Organism: Homo sapiens.

NKX3-2 inhibits (-) and is acted on by [activation, inhibition] DLX5.
NKX3-2 is acted on by [expression control] CTBP2, SUZ12.
NKX3-2 is functionally linked, without direction, to [same reaction] CBFB, MSX2, RUNX2.